Left side:
- a 2-acyl-6-[alpha-D-mannosyl-(1->2)-alpha-D-mannosyl-(1->6)-2-phosphoethanolamine-alpha-D-mannosyl-(1->4)-alpha-D-glucosaminyl]-1-(1-radyl,2-acyl-sn-glycero-3-phospho)-1D-myo-inositol [2-acyl-6-[α-D-mannosyl-(1→2)-α-D-mannosyl-(1→6)-2-phosphoethanolamine-α-D-mannosyl-(1→4)-α-D-glucosaminyl]-1-(1-radyl,2-acyl-sn-glycero-3-phospho)-1D-myo-inositol zwitterion]: CHEBI:144035; formula C37H63N2O35P2R3, charge 0; SMILES [1*]OC[C@@H](COP(=O)([O-])O[C@@H]1[C@H](OC([3*])=O)[C@H](O)[C@@H](O)[C@H](O)[C@H]1O[C@H]1O[C@H](CO)[C@@H](O[C@H]2O[C@H](CO[C@H]3O[C@H](CO)[C@@H](O)[C@H](O)[C@@H]3O[C@H]3O[C@H](CO)[C@@H](O)[C@H](O)[C@@H]3O)[C@@H](O)[C@H](O)[C@@H]2OP(=O)([O-])OCC[NH3+])[C@H](O)[C@H]1[NH3+])OC([2*])=O
- a di-trans,poly-cis-dolichyl beta-D-mannosyl phosphate: POLYMER:19501; formula C26H46O9P(C5H8)n-1, charge (-1)(0)n-1; polymer of CHEBI:58211
Right side:
- a 2-acyl-6-[alpha-D-mannosyl-(1->2)-alpha-D-mannosyl-(1->2)-alpha-D-mannosyl-(1->6)-2-phosphoethanolamine-alpha-D-mannosyl-(1->4)-alpha-D-glucosaminyl]-1-(1-radyl,2-acyl-sn-glycero-3-phospho)-1D-myo-inositol [2-acyl-6-[α-D-mannosyl-(1→2)-α-D-mannosyl-(1→2)-α-D-mannosyl-(1→6)-2-phosphoethanolamine-α-D-mannosyl-(1→4)-α-D-glucosaminyl]-1-(1-radyl,2-acyl-sn-glycero-3-phospho)-1D-myo-inositol zwitterion]: CHEBI:144090; formula C43H73N2O40P2R3, charge 0; SMILES [1*]OC[C@@H](COP(=O)([O-])O[C@@H]1[C@H](OC([3*])=O)[C@H](O)[C@@H](O)[C@H](O)[C@H]1O[C@H]1O[C@H](CO)[C@@H](O[C@H]2O[C@H](CO[C@H]3O[C@H](CO)[C@@H](O)[C@H](O)[C@@H]3O[C@H]3O[C@H](CO)[C@@H](O)[C@H](O)[C@@H]3O[C@H]3O[C@H](CO)[C@@H](O)[C@H](O)[C@@H]3O)[C@@H](O)[C@H](O)[C@@H]2OP(=O)([O-])OCC[NH3+])[C@H](O)[C@H]1[NH3+])OC([2*])=O
- a di-trans,poly-cis-dolichyl phosphate: POLYMER:19498; formula C20H35O4P(C5H8)n-1, charge (-2)(0)n-1; polymer of CHEBI:57683
- H(+) [hydron]: CHEBI:15378; formula H, charge 1; SMILES [H+]
Status: preliminary, chemically balanced.

Enzymes curated in Swiss-Prot (2 proteins, 2 organisms):
- Homo sapiens (Human): PIGZ, GPI alpha-1,2-mannosyltransferase 4 (Q86VD9; physiological direction left-to-right; curator inference; PMID:15208306)
- Mus musculus (Mouse): Pigz, GPI alpha-1,2-mannosyltransferase 4 (Q8BTP0; physiological direction left-to-right; by similarity)

Literature: PMID:11356840, PMID:15208306

These participants make up RHEA:61024: a 2-acyl-6-[alpha-D-mannosyl-(1->2)-alpha-D-mannosyl-(1->6)-2-phosphoethanolamine-alpha-D-mannosyl-(1->4)-alpha-D-glucosaminyl]-1-(1-radyl,2-acyl-sn-glycero-3-phospho)-1D-myo-inositol + a di-trans,poly-cis-dolichyl beta-D-mannosyl phosphate = a 2-acyl-6-[alpha-D-mannosyl-(1->2)-alpha-D-mannosyl-(1->2)-alpha-D-mannosyl-(1->6)-2-phosphoethanolamine-alpha-D-mannosyl-(1->4)-alpha-D-glucosaminyl]-1-(1-radyl,2-acyl-sn-glycero-3-phospho)-1D-myo-inositol + a di-trans,poly-cis-dolichyl phosphate + H(+)
Comment: Indirect evidence based on complementation assays.
